MNXR150509: methanol dehydrogenase (cytochrome c)

Reaction: chloroacetaldehyde (MNXM1816) + 2 a reduced cytochrome cL (MNXM726780) = 2-chloroethanol (MNXM2318) + 2 an oxidized cytochrome cL (MNXM8480)
Not balanced or not checked.
Compounds:
- chloroacetaldehyde (MNXM1816; chebi:27871), C2H3ClO, charge 0, SMILES O=CCCl
- a reduced cytochrome cL (MNXM726780; metacycM:Cytochromes-CL-Red), H3Fe*, charge 2, SMILES [H][*]([H])([H])[Fe+2]
- 2-chloroethanol (MNXM2318; chebi:28200), C2H5ClO, charge 0, SMILES OCCCl
- an oxidized cytochrome cL (MNXM8480; metacycM:Cytochromes-CL-Ox), H3Fe*, charge 3, SMILES [H][*]([H])([H])[Fe+3]
EC numbers: 1.1.2.7 (methanol dehydrogenase (cytochrome c))

The same reaction in each source database:
- MetaCyc MOXXANAU-RXN: 2-chloroethanol + 2 an oxidized cytochrome cL <=> chloroacetaldehyde + 2 a reduced cytochrome cL + 2 H+
- ModelSEED rxn45955: 2-Chloroethanol + 2 Cytochromes-CL-Ox = 2 H+ + 2-Chloroethanal + 2 Cytochromes-CL-Red
